MetaCyc pathway: 5,6-dimethylbenzimidazole biosynthesis II (anaerobic)

4 reactions in ModelSEED biochemistry, ordered through shared intermediates.

1. rxn41668 | unnamed reaction | S-Adenosyl-L-methionine + AIR + Donor-H2 <=> Phosphate + NH3 + Formate + L-Methionine + 2 H+ + 5'-Deoxyadenosine + Acceptor + 1H-benzimidazol-5-ol | EC 4.1.99.23
2. rxn48547 | unnamed reaction | S-Adenosyl-L-methionine + 1H-benzimidazol-5-ol <=> S-Adenosyl-homocysteine + H+ + 5-methoxy-benzimidazole | EC 2.1.1.M9
3. rxn42788 | unnamed reaction | S-Adenosyl-L-methionine + 5-methoxy-benzimidazole => S-Adenosyl-homocysteine + H+ + 5-methoxy-6-methylbenzimidazole | EC 2.1.1.M10
4. rxn45158 | unnamed reaction | Dimethylbenzimidazole => 5-methoxy-6-methylbenzimidazole

Classes: 5,6-Dimethylbenzimidazole Biosynthesis; Cobamide de novo Biosynthesis; Cobamide Biosynthesis; Vitamin Biosynthesis; Cofactor, Prosthetic Group, Electron Carrier, and Vitamin Biosynthesis